Clorgyline
Rattus norvegicus, Comparative Toxicogenomics Database, MeSH D003010

Clorgyline results in decreased expression of protein:
- Gap43 (PMID 12480131)

Clorgyline results in decreased activity of protein:
- Maoa (PMID 12818349)

Interactions in context:
- Phenylpropanolamine inhibits the reaction [Clorgyline results in decreased activity of MAOA protein] (PMID 3961266)

Effects on cell and tissue processes:
- [Clorgyline co-treated with Selegiline] inhibits the reaction [Erythrosine results in decreased motor behavior], in Brain (PMID 19264092)
